Possible Homo sapiens genes, matched automatically to the figure's text: SOCS1, RELA, STAT3, FOXO3, SOCS3

Caption: Intracellular negative immune regulators of dendritic cells (DCs). When immune receptors are triggered, downstream kinases such as Janus kinase (JAK) are activated. JAK then activates the signal transducers and activators of transcription 3 (STAT3). Nuclear translocation of phosphorylated-STAT3 (P-STAT3) activates the transcription of STAT3-targeted genes. Silenced Suppressor of Cytokine Signaling (SOCS) 1 and SOCS3 can interact with JAK and block the phosphorylation of STAT3, inhibiting the transcription of STAT3-mediated cytokines. In addition, the canonical nuclear factor-κB (NF-κB) pathway is also triggered by immune receptors. This signal leads to the phosphorylation of the IκB kinase α (IκBα), which associates with the dimers of p50 and RELA (or c-REL). Proteasomal degradation of phospho-IκBα (P-IκBα) results in the nuclear translocation of canonical NF-κB family members, which activates the transcription of downstream genes. Forkhead box O3 (FOXO3) is a transcription factor that inhibits the transcription of pro-inflammatory cytokines. Besides, cytosolic FOXO3 binds to RELA, and this complex decreases the nuclear translocation of NF-κB. Indoleamine 2,3-doixygenase 1 (IDO1) is an enzyme that degrades tryptophan into kynurenine. IDO-expressing DCs suppress the function of effector T cells and induce the expansion of regulatory T cells. Abbreviation: pattern recognition receptors (PRRS); tumor necrosis factor Receptors (TNFRs).
Paper: Cancer Immunotherapy: Silencing Intracellular Negative Immune Regulators of Dendritic Cells. Yao-Hua Liu, et al. Cancers (Basel). 2019 Jan;11(1):108. PMC6357062, Figure 1
Pathway figure: Intracellular negative immune regulators of dendritic cells (DCs)
